mir204-1 (ZFIN:ZDB-MIRNAG-041217-18)
Organism: Danio rerio
Type: Gene Ontology causal activity model

Annotated activities:
- mir204-1 acts causally upstream of or within miRNA-mediated post-transcriptional gene silencing [PMID 15774722]
- mir204-1 acts causally upstream of or within miRNA-mediated gene silencing by inhibition of translation [PMID 17084698]
Other statements:
- mir204-1 has no recorded location [GO_REF:0000015]